Reaction: 1-(9Z,12Z-octadecadienoyl)-2-hexadecanoyl-3-beta-D-galactosyl-sn-glycerol (MNXM7974) [side 1] = 1-(9Z,12Z-octadecadienoyl)-2-hexadecanoyl-3-beta-D-galactosyl-sn-glycerol (MNXM7974) [side 2]
Mass and charge balanced. Transport between compartments.

The same reaction in each source database:
- ModelSEED: 1-(9Z,12Z-octadecadienoyl)-2-hexadecanoyl-3-O-beta-D-galactosyl-sn-glycerol [inside] = 1-(9Z,12Z-octadecadienoyl)-2-hexadecanoyl-3-O-beta-D-galactosyl-sn-glycerol [outside]

Names: TR_met645_c_m; TR_met645_c_r

Source identifiers: ModelSEED rxn32061, ModelSEED rxn32063
MetaNetX MNXR180093
